Relations of Homo sapiens ADAD1 in Comparative Toxicogenomics Database, through Pathway Commons

ADAD1 is affected by aflatoxin B1 [PMID 30157460]; benzo[a]pyrene [PMID 27901495]; polychlorobiphenyl [PMID 21334430]; theophylline [PMID 18951874]; valproic acid [PMID 29154799].